Organism: Bacillus licheniformis (strain ATCC 14580 / DSM 13 / JCM 2505 / CCUG 7422 / NBRC 12200 / NCIMB 9375 / NCTC 10341 / NRRL NRS-1264 / Gibson 46)

Sub-pathway: L-methionine from L-homocysteine (MetE route)
Step 1 of 1: 5-methyltetrahydropteroyltriglutamate--homocysteine methyltransferase, gene metE (BLi01422), UniProt Q65KT8, EC 2.1.1.14
  5-methyltetrahydropteroyltri-L-glutamate + L-homocysteine = tetrahydropteroyltri-L-glutamate + L-methionine [RHEA:21196]
  Cofactors: Zn(2+)
  Evidence for the pathway: by sequence model

Sub-pathway: O-acetyl-L-homoserine from L-homoserine
Step 1 of 1: Homoserine O-acetyltransferase, gene metAA (BLi02329), UniProt Q65IA5, EC 2.3.1.31
  L-homoserine + acetyl-CoA = O-acetyl-L-homoserine + CoA [RHEA:13701]
  Location: Cytoplasm
  Evidence for the pathway: by sequence model

Pathway: L-methionine biosynthesis via de novo pathway (amino-acid biosynthesis) in Bacillus licheniformis (strain ATCC 14580 / DSM 13 / JCM 2505 / CCUG 7422 / NBRC 12200 / NCIMB 9375 / NCTC 10341 / NRRL NRS-1264 / Gibson 46).
